The Endoplasmic Reticulum Surface Retrieval Pathway (ER-SURF) Family (TC 3.A.30)

Transporter Classification Database family. Class 3: Primary Active Transporters; subclass 3.A: P-P-bond-hydrolysis-driven transporters.

The Endoplasmic Reticulum Surface Retrieval Pathway (ER-SURF) Family for Mitochondrial Membrane Protein Targeting The majority of organellar proteins are translated on cytosolic ribosomes and must be sorted correctly to function. Targeting routes have been identified for organelles such as peroxisomes and the endoplasmic reticulum (ER), and the ER-SURF family may accompllish the initial steps of targeting of integral membrane proteins to the mitochondrial inner membrane. Hansen et al. 2018 used a genome-wide screen in yeast and identified factors critical for the intracellular sorting of the mitochondrial inner membrane protein Oxa1 TC# 2.A.9.1.1). The screen uncovered an unexpected path, termed ER-SURF, for targeting of mitochondrial membrane proteins from the ER to mitochondria. This pathway retrieves mitochondrial proteins from the ER surface and reroutes them to mitochondria with the aid of the ER-localized chaperone, Djp1. Hence, cells use the expanse of the ER surfaces as a fail-safe to maximize productive mitochondrial protein targeting.